Candidate Homo sapiens genes, from OCR of the figure and alias matching: NDUFA13, STAT3, ACE, GC

Caption: Mechanism through which flavonoids induce cancer cell autophagy. Many autophagic regulators may determine the process of autophagy. Phosphoinositide 3-kinase (PI3K)/protein kinase B (AKT) can stimulate the mammalian target of rapamycin (mTOR), which is negatively regulated by mitogen-activated protein kinase (MAPK), to suppress activation of the unc-51-like kinase (ULK)1/2 complex. Additionally, MAPK can be directly activated by the ULK1/2 complex in an independent mTOR manner. Subsequently, the ULK1/2 complex triggers membrane nucleation by phosphorylating the PI3K III complex, including phosphorylation beclin-1, activation AMBRA1, Atg14, and p115. The PI3K III complex recruits two interrelated ubiquitin-like protein (UBL) binding systems (the Atg12-Atg5-Atg16 system and LC3 system) to regulate membrane elongation and autophagosome expansion. Damaged proteins and organelles are brought into the autophagosome through the LC3 complex containing p62/SQSTM1. If the damaged protein is not transported to the autophagosome, p62/SQSTM1 accumulates in the cell, exacerbating endoplasmic reticulum stress. mTOR, as an important target for autophagy, is targeted by several tumor regulators, such as TSC1/2, PTEN, JAK2, silent information regulator 2 homolog 1 (SIRT1), AMP-activated protein kinase (AMPK), p53, and reactive oxygen species (ROS). In particular, heat shock proteins (HSPs) can stabilize proto-oncogene c-Myc activation, upregulating mTOR expression and promoting cell survival. MicroRNAs (miRNAs), by targeting various target genes or proteins such as miR-25, directly target the ULK1 complex and miR-520b targets the Atg7 protein, inhibiting autophagy to improve the chemosensitivity. BH3-only proteins (Bad, Bcl-2 adenovirus E1B 19-kDa-interacting protein 3 (BNIP3), Puma, Bcl-XL, and BH3 domain mimics) bind to the anti-apoptotic protein Bcl-2, directly regulating autophagy and apoptosis. Similarly, the high-mobility group box 1 protein (HMGB1) competitively combines with Beclin-1 to form a complex promoting the autophagy process and chemotherapy resistance. Transforming growth factor (TGF)-β1 exerts antitumorigenic functions mediated by Smads, and increases beclin1 levels, which interacts with the increased levels of Bcl-XL and decreased levels of Bcl-2 to induce autophagy. SIRT1 regulates the deacetylation of autophagy-associated proteins (LC3 and forkhead box class O (FoxO)) to trigger autophagy. Additionally, some signal pathways and alteration of the metabolic environment can mediate the autophagy signals of tumor cells, including endoplasmic reticulum (ER) stress, death-associated protein kinase (DAPK)-related protein kinase (Drp1)-dependent mitochondrial fission, the ERK signal pathway, and glycolysis. The mechanism of flavonoids regulating autophagy is diverse in different tumor cells. Numerous flavonoids regulate the autophagy of tumor cells by targeting the mTOR signal pathway. Moreover, quercetin, silibinin (SIL), isoxanthohumol (IXN), chrysin, baicalein, Licochalcone A (LA), and galangin stimulate autophagy by targeting apoptosis-related proteins or HMGB1 to regulate the interaction between Bcl-2 and beclin-1. Vitexin, chrysin, baicalein, apigenin, and galangin interfere with UBL binding systems to influence membrane elongation and expansion. Collectively, flavonoids may control tumor progression by manipulating autophagy.
Paper: Autophagy: Mechanisms and Therapeutic Potential of Flavonoids in Cancer. Xuening Pang, et al. Biomolecules. 2021 Feb;11(2):135. PMC7911475, F2
Pathway figure: Mechanism through which flavonoids induce cancer cell autophagy
